Kinetic measurements of one enzymatic reaction
Homo sapiens: Serine endopeptidases (EC 3.4.21), KLK6 (Q92876). Source: Substrate specificity of human kallikrein 6: salt and glycosaminoglycan activation effects (PMID 16321973).
  forward direction; recombinant; pH 7.5, 37 °C; Km(2-Aminobenzoyl-KIRSSKQ-N-(2,4-dinitrophenyl)ethylenediamine) 4e-06 M, kcat 7.5 s^-1, concentration(unknown compound) 7.5e-09 to 1.5e-08 M, concentration(2-Aminobenzoyl-KIRSSKQ-N-(2,4-dinitrophenyl)ethylenediamine) 1e-07 to 1e-05 M, kcat/Km(2-Aminobenzoyl-KIRSSKQ-N-(2,4-dinitrophenyl)ethylenediamine) 1.875e+06 M^-1 s^-1
  forward direction; recombinant; pH 9, 37 °C; kcat/Km(2-Aminobenzoyl-KIRSSKQ-N-(2,4-dinitrophenyl)ethylenediamine) 3.75e+05 M^-1 s^-1, concentration(2-Aminobenzoyl-KIRSSKQ-N-(2,4-dinitrophenyl)ethylenediamine) 1e-07 to 1e-05 M, kcat 0.9 s^-1, Km(2-Aminobenzoyl-KIRSSKQ-N-(2,4-dinitrophenyl)ethylenediamine) 2.4e-06 M, concentration(unknown compound) 7.5e-09 to 1.5e-08 M

Reaction: H2O + 2-Aminobenzoyl-KIRSSKQ-N-(2,4-dinitrophenyl)ethylenediamine <-> SSKQ-N-(2,4-dinitrophenyl)ethylenediamine + 2-Aminobenzoyl-KIR (SABIO-RK)